Pathway figure: Beta-Arrestin–mediated B1-adrenergic receptor transactivation of the EGFR confers cardioprotection
Paper: β-Arrestin–mediated β1-adrenergic receptor transactivation of the EGFR confers cardioprotection             . Takahisa Noma, et al. J Clin Invest. 2007 Sep 4;117(9):2445-2458. PMC1952636, F9
Automatic matches of the figure's words to Homo sapiens gene names (unchecked): SRC, HBEGF, EGFR, GRK5

Caption: Ligand stimulation of the β1AR leads to GRK5/6-mediated receptor phosphorylation and β-arrestin recruitment. β-Arrestin recruits Src, which leads to MMP activation to promote HB-EGF shedding. HB-EGF binds with the EGFR to induce dimerization and autophosphorylation and subsequent downstream signaling.
